Reaction: 1-tetradecanoyl-2-octadecanoyl-sn-glycerol-3-phosphate + choline = Phosphatidylcholine(14:0/18:0) + H2O
Not balanced or not checked.
Compounds:
- 1-tetradecanoyl-2-octadecanoyl-sn-glycerol-3-phosphate (MNXM1093516; biggM:pa140180)
- choline (MNXM90; chebi:15354), C5H14NO, charge 1, SMILES C[N+](C)(C)CCO
- Phosphatidylcholine(14:0/18:0) (MNXM1093705; biggM:pc140180)
- H2O (WATER; mnx:WATER), H2O, charge 0, SMILES [H]O[H]

The same reaction in each source database:
- BiGG: Choline C5H14NO + H+ + 1-tetradecanoyl-2-octadecanoyl-sn-glycerol-3-phosphate = H2O H2O + Phosphatidylcholine(14:0/18:0)

Names: Phospholipase D (14:0/18:0) (phosphatidylcholine)

Source identifiers: BiGG PLDPC_MYRS_STC_c
MetaNetX MNXR162146
